Organism: Homo sapiens

Regulation collected from pathway and interaction resources:
- AR (Androgen receptor) regulates transcription of [this gene product] [HTRIdb; PMID 20610535]
- FOXP3 (Forkhead box protein P3) regulates transcription of [this gene product] [HTRIdb; PMID 20554955]

Intercellular roles and location: intracellular

Target: USP32
Identifier: Q8NFA0
Protein name: Ubiquitin carboxyl-terminal hydrolase 32